LPS lipid A biosynthesis in Cupriavidus metallidurans (strain ATCC 43123 / DSM 2839 / NBRC 102507 / CH34) (Ralstonia metallidurans)

Class: Bacterial outer membrane biogenesis

Member: Bifunctional protein GlmU, gene glmU (Rmet_0186), UniProt Q1LS04, EC 2.7.7.23, 2.3.1.157
  alpha-D-glucosamine 1-phosphate + acetyl-CoA = N-acetyl-alpha-D-glucosamine 1-phosphate + CoA + H(+) [RHEA:13725]
  N-acetyl-alpha-D-glucosamine 1-phosphate + UTP + H(+) = UDP-N-acetyl-alpha-D-glucosamine + diphosphate [RHEA:13509]
  Cofactors: Mg(2+)
  Location: Cytoplasm
  Evidence for the pathway: by sequence model
Member: Lipid-A-disaccharide synthase, gene lpxB (Rmet_1448), UniProt Q1LNE5, EC 2.4.1.182
  a lipid X + a UDP-2-N,3-O-bis[(3R)-3-hydroxyacyl]-alpha-D-glucosamine = a lipid A disaccharide + UDP + H(+) [RHEA:67828]
  Function: Condensation of UDP-2,3-diacylglucosamine and 2,3-diacylglucosamine-1-phosphate to form lipid A disaccharide, a precursor of lipid A, a phosphorylated glycolipid that anchors the lipopolysaccharide to the outer membrane of the cell.
  Evidence for the pathway: by sequence model
Member: UDP-3-O-acylglucosamine N-acyltransferase, gene lpxD (Rmet_1445), UniProt Q1LNE8, EC 2.3.1.191
  a UDP-3-O-[(3R)-3-hydroxyacyl]-alpha-D-glucosamine + a (3R)-hydroxyacyl-[ACP] = a UDP-2-N,3-O-bis[(3R)-3-hydroxyacyl]-alpha-D-glucosamine + holo-[ACP] + H(+) [RHEA:53836]
  Evidence for the pathway: by sequence model
